Molecular pathways involved in senescence
NADPH Oxidases and Mitochondria in Vascular Senescence. Gloria Salazar. Int J Mol Sci. 2018 May;19(5):1327. PMC5983750, F1

Molecular pathways involved in senescence. Persistent DNA damage response (DDR) activates the ATM/p53/p21 pathway to stop the cell cycle, while preventing lysosomal acidification that inhibits autophagy, and activating NF-κB that induces senescence associated secretory phenotype (SASP). mTOR and reactive oxygen species (ROS) can induce senescence by DDR-independent mechanisms through the p38MAPK/NF-κB/SASP pathway. mTOR can also inhibit autophagy by a NF-κB-independent mechanism to induce senescence. Altogether, cell cycle arrest, reduced autophagy, and secretion of SASP components mediate vascular dysfunction and accelerated aging.

Automatic matches of the figure's words to Homo sapiens gene names (unchecked): MTOR, ATM, IL1A, IL10
